MNXR168174: reaction in the MetaNetX namespace

Reaction: L-lysine (MNXM1364268) + 2-oxoglutarate (MNXM1368744) + O2 (MNXM735438) = CO2 (MNXM13) + succinate (MNXM25) + (4R)-4-hydroxy-L-lysine (MNXM37507)
Mass and charge balanced.

The same reaction in each source database:
- Rhea 42420: L-lysine + 2-oxoglutarate + O2 = (4R)-4-hydroxy-L-lysine + succinate + CO2
